MTOR pathway
Tuberous Sclerosis Complex: Neurological, Renal and Pulmonary Manifestations. D. N. Franz, et al. Neuropediatrics. ;41(5):199-208. PMC4629839, F1

The mTOR pathway. mTOR1 and mTOR2 are distinguished by their co-factors – raptor and rictor respectively. The tuberous sclerosis gene products function through the GAP protein Rheb (Ras homolog enhanced in brain) to inhibit mTOR, and thereby protein synthesis, cellular growth and division. Rapamycin mimics this by causing the dissociation of raptor from mTOR, resulting in inactivation of the complex. mTOR1 is also inhibited by nutrient deprivation (by courtesy of G. Thomas, Ph.D).

Text mining of the figure suggests these Homo sapiens genes: MTOR, PIR, RICTOR, IRS1, TSC1, TSC2, RHEB, EEF2K, EIF4E, EIF4B
Text mining of the figure suggests these Mus musculus genes: Mtor, Pir, Rictor, Irs1, Tsc1, Tsc2, Rheb, Eef2k, Eif4e, Eif4b
